EC 3.5.1.67: 4-methyleneglutaminase (BRENDA)
Reaction: 4-methylene-L-glutamine + H2O = 4-methylene-L-glutamate + NH3
Class: Hydrolases > Acting on carbon-nitrogen bonds, other than peptide bonds > In linear amides
Synonyms: 4-methyleneglutamine deamidase, 4-methyleneglutamine amidohydrolase, MeGln amidohydrolase, amidase, 4-methyleneglutamine
KEGG pathways: C5-Branched dibasic acid metabolism

Protein in Arachis hypogaea: peanut, groundnut [Ibrahim 1984]; Valencia, cv Tennessee Red; two electrophoretically distinct, immunologically identical forms with similar catalytic properties; multiple electrophoretically distinct forms; peanut, groundnut [Winter 1991]; multiple forms: AH-1, AH-2, AH-3; multiple electrophoretically distinct forms; Valencia peanut; peanut, groundnut [Powell 1983]
Natural substrates and products in Arachis hypogaea: 4-methylene-L-glutamine + H2O -> ? [Ibrahim 1984]; 4-methylene-L-glutamine + H2O -> ? (highly specific) [Winter 1991, Powell 1983]; 4-methylene-L-glutamine + H2O -> ? (implicated in the process of N-translocation) [Winter 1991, Powell 1983]; 4-methylene-L-glutamine + H2O -> ? (key evidence in establishing N-translocating role for this nonprotein amino acid) [Winter 1991]; implicated in the process of N-translocation [Winter 1991, Powell 1983]; 4-methylene-L-glutamine + H2O -> ? (initial enzyme for catalyzing 4-methylene-L-glutamine degradation) [Powell 1983]; 4-methylene-L-glutamine + H2O -> ? (implicated in the transport of nitrogen to the developing shoots and leaves of germinating peanuts, involved in releasing nitrogen to the plants) [Powell 1983]
Substrates and products in Arachis hypogaea: 4-methylene-L-glutamine + H2O -> 4-methylene-L-glutamate + NH3 [Ibrahim 1984]; L-glutamate-5-ethyl ester + H2O -> ? (about 1.6% of the rate of 4-methylene-L-glutamine hydrolysis) [Ibrahim 1984]; L-glutamate-5-hydroxamate + H2O -> ? (about 6.6% of the rate of 4-methylene-L-glutamine hydrolysis) [Ibrahim 1984]; L-glutamate-5-methyl ester + H2O -> ? (about 9% of the rate of 4-methylene-L-glutamine hydrolysis) [Ibrahim 1984]; L-glutamine + H2O -> L-glutamate + NH3 (about 20% of the rate of 4-methylene-L-glutamine hydrolysis) [Ibrahim 1984, Powell 1983]; substrate specificity [Ibrahim 1984, Powell 1983]; hydrolyses compounds with substituents on the amide group, e.g. esters and the hydroxamic acid derivative [Ibrahim 1984]; L-N5-ethylglutamine, theanine, N-methyl-DL-glutamic acid, N-carbobenzoxy-L-glutamic acid, L-glutamic acid diethyl ester, N-acetyl-L-glutamine, D-glutamine, L-asparagine, O-carbamoyl-L-serine, S-carbamoyl-L-cysteine, albizziine, N-acetyl-L-glutamic acid: no substrates [Ibrahim 1984]; L-asparagine: not a substrate [Ibrahim 1984, Powell 1983]; 4-methylene-L-glutamine + H2O -> 4-methylene-L-glutamate + NH3 (highly specific) [Winter 1991, Powell 1983]; L-glutamine + H2O -> L-glutamate + NH3 [Winter 1991]; 4-methyl-L-glutamine + H2O -> 4-methyl-L-glutamate + NH3 (about 9% of the rate of 4-methylene-L-glutamine hydrolysis) [Powell 1983]; 5-carbon amino acid amide structure is essential for activity [Powell 1983]; glutaramic acid, glutarimide, acrylamide, methacrylamide, succinamic acid, acetamide, urea, N-benzoyl-4-methylene-L-glutamine, isoglutamine, 4-methyleneisoglutamine: no substrates [Powell 1983]
Metals and ions in Arachis hypogaea: metal ions not involved in catalytic reaction [Ibrahim 1984]; Na2HPO4 (0.15 M, substrate 4-methylene-L-glutamine: very slight activation, substrate L-glutamine: no effect) [Ibrahim 1984]; Na2SO4 (0.15 M, substrate 4-methylene-L-glutamine: very slight activation, substrate L-glutamine: no effect) [Ibrahim 1984]; phosphate (slight activation) [Winter 1991]; Phosphate esters (slight activation) [Winter 1991]; metal ion not required [Powell 1983]; phosphate (no activation observed) [Powell 1983]
Activators (+) in Arachis hypogaea: no activation by anions or carboxylic acids [Ibrahim 1984]; ADP (slight activation) [Winter 1991]; benzalkonium chloride (activation, 126% activity) [Winter 1991]; bovine serum albumin (activation, 0.5%: 180% activity) [Winter 1991]; Detergents (ionic or non-ionic detergents, 3-4fold activation) [Winter 1991]; methionine sulfoximine (very slight activation) [Winter 1991]; activation studies [Winter 1991, Powell 1983]; no activation by dithiothreitol [Winter 1991]; rabbit preimmune serum (activation, 0.5%: 180% activity) [Winter 1991]; SDS (activation) [Winter 1991, Powell 1983]; SDS (0.001-1%, 2-3fold stimulation, 4-methylene-L-glutamine or glutamine as substrate) [Winter 1991, Powell 1983]; sodium deoxycholate (activation, 160% activity) [Winter 1991]; sodium octanoate (activation, 130% activity) [Winter 1991]; Triton X-100 (activation, 180% activity) [Winter 1991]; no activation by thiols or sulfhydryl-reacting reagents [Powell 1983]
Inhibitors (-) in Arachis hypogaea: 4-methylene-L-glutamate (non-competitive, Ki: 5.4 mM) [Ibrahim 1984]; albizziine (20 mM: 50% inhibition) [Ibrahim 1984]; arsenate (very slight inhibition) [Ibrahim 1984]; BO33- (strong inhibition, non-competitive, Ki: 0.125 mM) [Ibrahim 1984]; Cu2+ (1 mM: 20% inhibition) [Ibrahim 1984]; D-glutamine (20 mM: 20% inhibition) [Ibrahim 1984]; I- (slight inhibition) [Ibrahim 1984]; L-asparagine (very slight inhibition, 20 mM: 3% inhibition) [Ibrahim 1984]; L-glutamate (non-competitive, Ki: 5.4 mM) [Ibrahim 1984]; L-Glutamate-5-ethyl ester (20 mM: 40% inhibition) [Ibrahim 1984]; L-glutamate-5-hydroxamate (competitive, 20 mM: 35% inhibition, 4-methylene-L-glutamine as substrate) [Ibrahim 1984]; L-glutamate-5-methyl ester (20 mM: 63% inhibition) [Ibrahim 1984]; L-glutamate-diethyl ester (20 mM: 40% inhibition) [Ibrahim 1984]; L-glutamine (competitive, 20 mM: 50% inhibition, 4-methylene-L-glutamine as substrate) [Ibrahim 1984, Winter 1991]; L-N5-Ethylglutamine (theanine, slight inhibition, 20 mM: 14% inhibition) [Ibrahim 1984]; insensitive to a variety of salts and carboxylic acids; kinetics of inhibition; no inhibition by phosphate, EDTA, a wide range of mono- and divalent cations, pyruvate, 2-oxoglutarate, SO42- [Ibrahim 1984]; N-acetyl-L-glutamate (20 mM: 78% inhibition) [Ibrahim 1984]; N-acetyl-L-glutamine (20 mM: 29% inhibition) [Ibrahim 1984]; NaBr (slight inhibition) [Ibrahim 1984]; NaCl (slight inhibition) [Ibrahim 1984]; NaCN (very slight inhibition) [Ibrahim 1984]; NaI (slight inhibition) [Ibrahim 1984]; Phenol red (competitive, Ki: 3.8 mM) [Ibrahim 1984]; S-Carbamoyl-L-cysteine (20 mM: 78% inhibition) [Ibrahim 1984]; 4-methylene-L-glutamate (slight inhibition) [Winter 1991]; 4-methylene-L-glutamine (competitive, glutamine as substrate, Ki: 30 mM) [Winter 1991]; albizziine (3-ureidoalanine, glutamine analog, competitive, 4 mM: 33% inhibition, 10 mM: 50% inhibition, 20 mM: 68% inhibition) [Winter 1991]; BO33- (strong inhibition, 1 mM: 55% inhibition, 2 mM: 70% inhibition, 5 mM: 87% inhibition) [Winter 1991]; diazo-oxo-norleucine (very slight inhibition, 4 mM: 7% inhibition) [Winter 1991]; inhibition studies; no inhibition by methionine sulfoximine, ADP [Winter 1991]; arsenate (no inhibition) [Powell 1983]; BO33- (strong inhibition, 1 mM: 50% inhibition) [Powell 1983]; Cu2+ (no inhibition) [Powell 1983]; inhibition studies; no inhibition by thiols, sulfhydryl-reacting reagents, glutaramic acid, glutarimide, acrylamide, methacrylamide, succinamic acid, acetamide, N-benzoyl-4-methylene-L-glutamine, isoglutamine, 4-methyleneisoglutamine, N-ethylmaleimide, p-mercuribenzoate, 5,5'-dithiobis(2-nitrobenzoic acid), dithiothreitol, chelating agents, EDTA, EGTA, 8-hydroxyquinoline, 8-hydroxyquinoline sulfonic acid, citrate, 2,2'-dipyridyl, 1 mM of following metal ions: Ca2+, Cd2+, Cu2+, Fe2+, Fe3+, Hg2+, Mg2+, Mn2+, Ni2+, Zn2+, 0.1-10 mM: CO32-, SO32-, SO42-, NO3-, AsO43- [Powell 1983]
Inhibitors (-) in Arachis hypogaea: Urea (slight inhibition, 10 mM: 10% inhibition) [Powell 1983]
Ki in Arachis hypogaea: 3.8 mM for Phenol red (competitive) [Ibrahim 1984]; 5.4 mM for L-glutamate (non-competitive) [Ibrahim 1984]; 20 mM for albizziine [Ibrahim 1984]; 30 mM for 4-methylene-L-glutamine (competitive, glutamine as substrate) [Winter 1991]
KM in Arachis hypogaea: kinetic data [Ibrahim 1984, Winter 1991, Powell 1983]; kinetics of inhibition [Ibrahim 1984]; 13 mM for L-glutamine (pH 7.2) [Ibrahim 1984]; 13 mM for 4-methylene-L-glutamine (pH: 7.2) [Ibrahim 1984]; 16 mM for L-glutamine (pH 7.6) [Ibrahim 1984]; 16 mM for 4-methylene-L-glutamine (pH: 7.6) [Ibrahim 1984]; 20 mM for L-glutamate-5-hydroxamate [Ibrahim 1984]; 20 mM for L-glutamine (pH: 8.0) [Ibrahim 1984]; 20 mM for 4-methylene-L-glutamine (pH: 8.0) [Ibrahim 1984]; 27 mM for L-glutamine (pH: 6.8) [Ibrahim 1984]; 29 mM for 4-methylene-L-glutamine (pH: 6.8) [Ibrahim 1984]; 36 mM for 4-methylene-L-glutamine (pH: 6.4) [Ibrahim 1984]; 36 mM for L-glutamine (pH 6.4) [Ibrahim 1984]; 40 mM for L-glutamine (pH 8.4) [Ibrahim 1984]; 50 mM for 4-methylene-L-glutamine (pH: 8.4) [Ibrahim 1984]; 67 mM for L-glutamine (pH 6.0) [Ibrahim 1984]; 67 mM for 4-methylene-L-glutamine (pH: 6.0) [Ibrahim 1984]; 5 mM for 4-methylene-L-glutamine [Winter 1991]; 20 mM for L-glutamine [Winter 1991]; 3 mM for 4-methylene-L-glutamine [Powell 1983]; 19.5 mM for L-glutamine [Powell 1983]
Specific activity in Arachis hypogaea: 0.042 µmol/min/mg [Ibrahim 1984]; 349 µmol/min/mg [Winter 1991]; 49.3-106 µmol/min/mg (3 multiple forms of 4-methylene-L-glutamine amidohydrolase: AH-1: 49.3 micromol/min/mg, AH-2: 106.0 micromol/min/mg, AH-3: 77.3 micromol/min/mg) [Powell 1983]
Localisation in Arachis hypogaea: cytosol (present in soluble fraction) [Powell 1983]; subcellular localization [Powell 1983]
Source tissue in Arachis hypogaea: leaf [Ibrahim 1984]; leaf (14- to 16-day germinated peanuts) [Winter 1991, Powell 1983]; cotyledon (27% of total activity) [Powell 1983]; hypocotyl (2% of total activity) [Powell 1983]; leaf (68% of total activity) [Powell 1983]; tissue distribution, not in root, imbibed seeds and mature plants [Powell 1983]; level of 4-methylene-L-glutamine amidohydrolase activity increases rapidly with germination to a maximum after 3 weeks [Powell 1983]; stem (3% of total activity) [Powell 1983]
Subunits in Arachis hypogaea: two electrophoretically distinct catalytically active forms: band I: 57000 and 50000 [Winter 1991]; probably a heterodimer, band II: 50000, probably a homodimer, PAGE [Winter 1991]; monomer (1 * 48600, SDS-PAGE) [Powell 1983]
Molecular weight in Arachis hypogaea: 42000 Da (gel filtration) [Powell 1983]; 48600 Da (1 * 48600, SDS-PAGE) [Powell 1983]; 73000 Da (sucrose density gradient centrifugation, possibly the result of aggregation in the presence of high sucrose concentrations) [Powell 1983]
pH optimum in Arachis hypogaea: activity sensitive to buffer composition [Ibrahim 1984]; 8.5-11 (broad plateau) [Ibrahim 1984]; AH-3: pI: 5.1 [Winter 1991]; 8-9 (broad pH optimum) [Powell 1983]
pH range in Arachis hypogaea: 6.5-10.5 (pH 6.5: 47% of maximal activity, pH 10.5: 27% of maximal activity) [Powell 1983]
Temperature optimum in Arachis hypogaea: 37 °C (assay at) [Ibrahim 1984, Winter 1991, Powell 1983]
Thermal stability in Arachis hypogaea: glutamine protects against thermal denaturation [Ibrahim 1984]; 40 °C (stable up to, above 40°C: activity lost rapidly, glutamine protects against thermal denaturation) [Ibrahim 1984]; 55 °C (10 min, about 50% loss of activity, glutamine protects against thermal denaturation) [Ibrahim 1984]
Stability in Arachis hypogaea: glutamine stabilizes, protects against thermal denaturation [Ibrahim 1984]
Storage in Arachis hypogaea: 4°C, in solution, stable for many months [Winter 1991]; 4°C, stable for at least 4 months [Powell 1983]
Purification in Arachis hypogaea: multiple electrophoretically distinct forms [Winter 1991, Powell 1983]; two catalytically active forms [Winter 1991]; from fresh or frozen leaves [Powell 1983]; partial [Powell 1983]

References:
[Ibrahim 1984] Ibrahim, S.A.; Lea, P.J.; Fowden, L. Purification and properties of 4-methyleneglutaminase from the leaves of peanut (Arachis hypogaea) (1984), Phytochemistry, 23, 1545-1549.
[Winter 1991] Winter, H.C.; Dekker, E.E. 4-Methyleneglutamine amidohydrolase from peanut leaves. Preparation, catalytic properties, and immunological responses of a highly purified form of the enzyme (1991), Plant Physiol., 95, 206-212.
[Powell 1983] Powell, G.K.; Dekker, E.E. Purification and properties of a 4-methylene-L-glutamine amidohydrolase from peanut leaves (1983), J. Biol. Chem., 258, 8677-8683.